Dgat1 (MGI:MGI:1333825)
GO-CAM causal activity model. Organism: Mus musculus.

Annotated activities:
- Dgat1 has 2-acylglycerol O-acyltransferase activity [direct assay: PMID 12077311]
- Dgat1 has diacylglycerol O-acyltransferase activity [sequence orthology: PMID 18458083]
- Dgat1 acts causally upstream of or within triglyceride biosynthetic process [sequence orthology: PMID 18458083]
Other statements:
- Dgat1 (located in membrane) [direct assay: PMID 12077311]